MNXR144386: cytokinin 7-beta-glucosyltransferase

Reaction: UDP + N6-Isopentenyladenine-7-beta-D-glucoside = UDP-alpha-D-glucose + N(6)-dimethylallyladenine
Not balanced or not checked.
Compounds:
- UDP (MNXM1102128; chebi:58223), C9H11N2O12P2, charge -3, SMILES O=C1C=CN([C@@H]2O[C@H](COP(=O)([O-])OP(=O)([O-])[O-])[C@@H](O)[C@H]2O)C(=O)N1
- N6-Isopentenyladenine-7-beta-D-glucoside (MNXM168655; sabiorkM:28403)
- UDP-alpha-D-glucose (MNXM1364019; chebi:58885), C15H22N2O17P2, charge -2, SMILES O=C1C=CN([C@@H]2O[C@H](COP(=O)([O-])OP(=O)([O-])O[C@H]3O[C@H](CO)[C@@H](O)[C@H](O)[C@H]3O)[C@@H](O)[C@H]2O)C(=O)N1
- N(6)-dimethylallyladenine (MNXM727256; chebi:17660), C10H13N5, charge 0, SMILES CC(C)=CCNC1=C2N=CNC2=NC=N1
EC numbers: 2.4.1.118 (cytokinin 7-beta-glucosyltransferase)

The same reaction in each source database:
- SABIO-RK 13128: UDPglucose + N6-Isopentenyladenine = UDP + N6-Isopentenyladenine-7-beta-D-glucoside
